Taurine Metabolism (SMP0000797, PW000774)

Organism: Escherichia coli
Category: Metabolite Pathway / Metabolic

Summary
Taurine enters into the cytoplasm through a taurine ATP-binding cassette (ABC) transporters. Once inside, the enzyme taurine dioxygenase encourages the interaction between taurine, oxoglutaric acid and oxygen resulting in the release of succinic acid, sulfite, aminoacetaldehyde, and carbon dioxide.

Steps
1. Taurine [Periplasmic Space] + Adenosine triphosphate [Cytosol] + Water [Cytosol] => Taurine [Cytosol] + Adenosine diphosphate [Cytosol] + Phosphate [Cytosol] + Hydrogen Ion [Cytosol]; enzyme: taurine ABC transporter (tauB, tauA, tauC) in Inner Membrane; EC 3.6.3.36
2. Oxygen + Oxoglutaric acid + Taurine => Succinic acid + Aminoacetaldehyde + Carbon dioxide + Sulfite; enzyme: Alpha-ketoglutarate-dependent taurine dioxygenase (tauD); EC 1.14.11.17; in Cytosol

Linked pathways
TCA Cycle (SMP0000802) via Succinic acid; Sulfur Metabolism (SMP0000939) via Sulfite

Proteins
Taurine import ATP-binding protein TauB (tauB, Q47538); Alpha-ketoglutarate-dependent taurine dioxygenase (tauD, P37610); Taurine transport system permease protein tauC (tauC, Q47539); Taurine-binding periplasmic protein (tauA, Q47537)

Metabolites
Adenosine diphosphate; Adenosine triphosphate; Aminoacetaldehyde; Carbon dioxide; Hydrogen Ion; Oxoglutaric acid; Oxygen; Phosphate; Succinic acid; Sulfite; Taurine; Water

References
PMID 9287300, PMID 8808933, PMID 30277858, PMID 9278503, PMID 16738553